PYRUVFORMLY-INACTIVE-CPLX (cpd29537) in ModelSEED biochemistry

Formed in:
- PYRUVFORMLY-CPLX <=> PYRUVFORMLY-INACTIVE-CPLX (rxn28058)
Consumed in:
- S-Adenosyl-L-methionine + Reduced-flavodoxins + PYRUVFORMLY-INACTIVE-CPLX <=> L-Methionine + 5'-Deoxyadenosine + Oxidized-flavodoxins + PYRUVFORMLY-CPLX (rxn27492, EC 1.97.1.4)